Propanoyl-CoA degradation in Myxococcus xanthus

Class: Metabolic intermediate metabolism

Sub-pathway: succinyl-CoA from propanoyl-CoA
Step 1 of 3: Propionyl-CoA carboxylase alpha chain, UniProt P81185, EC 6.4.1.3
  propanoyl-CoA + hydrogencarbonate + ATP => (S)-methylmalonyl-CoA + ADP + phosphate + H(+) [RHEA:23720] PMID:9683657
  Cofactors: Mg(2+), Mn(2+), biotin
  Evidence for the pathway: curator inference (PMID:9683657)
